Pathway: tetrahydrofolate interconversion
Organism: Brucella abortus (strain 2308)

Class: One-carbon metabolism

Member: Bifunctional protein FolD, gene folD (BAB2_0457), UniProt Q2YL33, EC 1.5.1.5, 3.5.4.9
  (6R)-5,10-methylene-5,6,7,8-tetrahydrofolate + NADP(+) = (6R)-5,10-methenyltetrahydrofolate + NADPH [RHEA:22812]
  (6R)-5,10-methenyltetrahydrofolate + H2O = (6R)-10-formyltetrahydrofolate + H(+) [RHEA:23700]
  Evidence for the pathway: by sequence model
Member: Serine hydroxymethyltransferase, gene glyA (BAB1_0787), UniProt Q2YN95, EC 2.1.2.1
  (6R)-5,10-methylene-5,6,7,8-tetrahydrofolate + glycine + H2O = (6S)-5,6,7,8-tetrahydrofolate + L-serine [RHEA:15481]
  Cofactors: pyridoxal 5'-phosphate
  Location: Cytoplasm
  Evidence for the pathway: by sequence model
